Formaldehyde
Danio rerio, Comparative Toxicogenomics Database, MeSH D005557

Interactions in context:
- [Toluene co-treated with Xylenes co-treated with ethylbenzene co-treated with Benzene co-treated with Styrene co-treated with Formaldehyde] results in decreased methylation of ADRB2B gene (PMID 38070821)
- [Toluene co-treated with Xylenes co-treated with ethylbenzene co-treated with Benzene co-treated with Styrene co-treated with Formaldehyde] results in decreased methylation of CACNG2A gene (PMID 38070821)
- [Toluene co-treated with Xylenes co-treated with ethylbenzene co-treated with Benzene co-treated with Styrene co-treated with Formaldehyde] results in increased expression of CACNG2A mRNA (PMID 38070821)
- [Toluene co-treated with Xylenes co-treated with ethylbenzene co-treated with Benzene co-treated with Styrene co-treated with Formaldehyde] results in increased methylation of CACNG6B gene (PMID 38070821)
- [Toluene co-treated with Xylenes co-treated with ethylbenzene co-treated with Benzene co-treated with Styrene co-treated with Formaldehyde] results in decreased methylation of CAMK2G1 gene (PMID 38070821)
- [Toluene co-treated with Xylenes co-treated with ethylbenzene co-treated with Benzene co-treated with Styrene co-treated with Formaldehyde] results in increased expression of CAMK2G1 mRNA (PMID 38070821)
- [Toluene co-treated with Xylenes co-treated with ethylbenzene co-treated with Benzene co-treated with Styrene co-treated with Formaldehyde] results in decreased expression of CCL27A mRNA (PMID 38070821)
- [Toluene co-treated with Xylenes co-treated with ethylbenzene co-treated with Benzene co-treated with Styrene co-treated with Formaldehyde] results in decreased expression of CYP2K18 mRNA (PMID 38070821)
- [Toluene co-treated with Xylenes co-treated with ethylbenzene co-treated with Benzene co-treated with Styrene co-treated with Formaldehyde] results in increased expression of DAAM1A mRNA (PMID 38070821)
- [Toluene co-treated with Xylenes co-treated with ethylbenzene co-treated with Benzene co-treated with Styrene co-treated with Formaldehyde] results in increased methylation of DAAM1A gene (PMID 38070821)
- [Toluene co-treated with Xylenes co-treated with ethylbenzene co-treated with Benzene co-treated with Styrene co-treated with Formaldehyde] results in decreased expression of DSC2L mRNA (PMID 38070821)
- [Toluene co-treated with Xylenes co-treated with ethylbenzene co-treated with Benzene co-treated with Styrene co-treated with Formaldehyde] results in increased methylation of DSC2L gene (PMID 38070821)
- [Toluene co-treated with Xylenes co-treated with ethylbenzene co-treated with Benzene co-treated with Styrene co-treated with Formaldehyde] results in increased expression of EP300B mRNA (PMID 38070821)
- [Toluene co-treated with Xylenes co-treated with ethylbenzene co-treated with Benzene co-treated with Styrene co-treated with Formaldehyde] results in increased methylation of EP300B gene (PMID 38070821)
- [Toluene co-treated with Xylenes co-treated with ethylbenzene co-treated with Benzene co-treated with Styrene co-treated with Formaldehyde] results in decreased expression of FGF19 mRNA (PMID 38070821)
- [Toluene co-treated with Xylenes co-treated with ethylbenzene co-treated with Benzene co-treated with Styrene co-treated with Formaldehyde] results in decreased methylation of FGFR1A gene (PMID 38070821)
- [Toluene co-treated with Xylenes co-treated with ethylbenzene co-treated with Benzene co-treated with Styrene co-treated with Formaldehyde] results in decreased expression of GHRH mRNA (PMID 38070821)
- [Toluene co-treated with Xylenes co-treated with ethylbenzene co-treated with Benzene co-treated with Styrene co-treated with Formaldehyde] results in decreased methylation of GRK3 gene (PMID 38070821)
- [Toluene co-treated with Xylenes co-treated with ethylbenzene co-treated with Benzene co-treated with Styrene co-treated with Formaldehyde] results in increased expression of GRK3 mRNA (PMID 38070821)
- [Toluene co-treated with Xylenes co-treated with ethylbenzene co-treated with Benzene co-treated with Styrene co-treated with Formaldehyde] results in decreased expression of HBBE3 mRNA (PMID 38070821)
- [Toluene co-treated with Xylenes co-treated with ethylbenzene co-treated with Benzene co-treated with Styrene co-treated with Formaldehyde] results in decreased methylation of HCN4L gene (PMID 38070821)
- [Toluene co-treated with Xylenes co-treated with ethylbenzene co-treated with Benzene co-treated with Styrene co-treated with Formaldehyde] results in increased expression of HCN4L mRNA (PMID 38070821)
- [Toluene co-treated with Xylenes co-treated with ethylbenzene co-treated with Benzene co-treated with Styrene co-treated with Formaldehyde] results in increased expression of HE1.1 mRNA (PMID 38070821)
- Azacitidine inhibits the reaction [[Toluene co-treated with Xylenes co-treated with ethylbenzene co-treated with Benzene co-treated with Styrene co-treated with Formaldehyde] results in decreased expression of HGFA mRNA] (PMID 38070821)
- [Toluene co-treated with Xylenes co-treated with ethylbenzene co-treated with Benzene co-treated with Styrene co-treated with Formaldehyde] results in decreased expression of HGFA mRNA (PMID 38070821)
- [Toluene co-treated with Xylenes co-treated with ethylbenzene co-treated with Benzene co-treated with Styrene co-treated with Formaldehyde] results in decreased methylation of HGFA gene (PMID 38070821)
- [Toluene co-treated with Xylenes co-treated with ethylbenzene co-treated with Benzene co-treated with Styrene co-treated with Formaldehyde] results in increased expression of LEPB mRNA (PMID 38070821)
- [Toluene co-treated with Xylenes co-treated with ethylbenzene co-treated with Benzene co-treated with Styrene co-treated with Formaldehyde] results in decreased methylation of LRP6 gene (PMID 38070821)
- [Toluene co-treated with Xylenes co-treated with ethylbenzene co-treated with Benzene co-treated with Styrene co-treated with Formaldehyde] results in increased expression of MAP4K3A mRNA (PMID 38070821)
- [Toluene co-treated with Xylenes co-treated with ethylbenzene co-treated with Benzene co-treated with Styrene co-treated with Formaldehyde] results in increased methylation of MAP4K3A gene (PMID 38070821)
- [Toluene co-treated with Xylenes co-treated with ethylbenzene co-treated with Benzene co-treated with Styrene co-treated with Formaldehyde] results in decreased phosphorylation of MAPK1 protein (PMID 38070821)
- [Toluene co-treated with Xylenes co-treated with ethylbenzene co-treated with Benzene co-treated with Styrene co-treated with Formaldehyde] results in decreased phosphorylation of MAPK3 protein (PMID 38070821)
- [Toluene co-treated with Xylenes co-treated with ethylbenzene co-treated with Benzene co-treated with Styrene co-treated with Formaldehyde] results in decreased phosphorylation of MAPK8 protein (PMID 38070821)
- [Toluene co-treated with Xylenes co-treated with ethylbenzene co-treated with Benzene co-treated with Styrene co-treated with Formaldehyde] results in increased expression of MEF2CB mRNA (PMID 38070821)
- [Toluene co-treated with Xylenes co-treated with ethylbenzene co-treated with Benzene co-treated with Styrene co-treated with Formaldehyde] results in increased methylation of MEF2CB gene (PMID 38070821)
- [Toluene co-treated with Xylenes co-treated with ethylbenzene co-treated with Benzene co-treated with Styrene co-treated with Formaldehyde] results in increased expression of NTRK1 mRNA (PMID 38070821)
- [Toluene co-treated with Xylenes co-treated with ethylbenzene co-treated with Benzene co-treated with Styrene co-treated with Formaldehyde] results in increased methylation of NTRK1 gene (PMID 38070821)
- [Toluene co-treated with Xylenes co-treated with ethylbenzene co-treated with Benzene co-treated with Styrene co-treated with Formaldehyde] results in increased expression of PROX1A mRNA (PMID 38070821)
- [Toluene co-treated with Xylenes co-treated with ethylbenzene co-treated with Benzene co-treated with Styrene co-treated with Formaldehyde] results in increased methylation of PROX1A gene (PMID 38070821)
- [Toluene co-treated with Xylenes co-treated with ethylbenzene co-treated with Benzene co-treated with Styrene co-treated with Formaldehyde] results in decreased methylation of RAPGEF3 gene (PMID 38070821)
- [Toluene co-treated with Xylenes co-treated with ethylbenzene co-treated with Benzene co-treated with Styrene co-treated with Formaldehyde] results in increased expression of RAPGEF3 mRNA (PMID 38070821)
- [Toluene co-treated with Xylenes co-treated with ethylbenzene co-treated with Benzene co-treated with Styrene co-treated with Formaldehyde] results in increased methylation of RBPJB gene (PMID 38070821)
- [Toluene co-treated with Xylenes co-treated with ethylbenzene co-treated with Benzene co-treated with Styrene co-treated with Formaldehyde] results in decreased expression of SCPP9 mRNA (PMID 38070821)
- [Toluene co-treated with Xylenes co-treated with ethylbenzene co-treated with Benzene co-treated with Styrene co-treated with Formaldehyde] results in increased expression of TAOK3A mRNA (PMID 38070821)
- [Toluene co-treated with Xylenes co-treated with ethylbenzene co-treated with Benzene co-treated with Styrene co-treated with Formaldehyde] results in increased methylation of TAOK3A gene (PMID 38070821)
- [Toluene co-treated with Xylenes co-treated with ethylbenzene co-treated with Benzene co-treated with Styrene co-treated with Formaldehyde] results in decreased expression of UGT5A4 mRNA (PMID 38070821)
- [Toluene co-treated with Xylenes co-treated with ethylbenzene co-treated with Benzene co-treated with Styrene co-treated with Formaldehyde] results in increased expression of VTG1 mRNA (PMID 38070821)
- [Toluene co-treated with Xylenes co-treated with ethylbenzene co-treated with Benzene co-treated with Styrene co-treated with Formaldehyde] results in increased expression of VTG5 mRNA (PMID 38070821)

Effects on cell and tissue processes:
- Formaldehyde results in increased behavioral response to formalin induced pain, in Lip (PMID 30496739)
- Morphine inhibits the reaction [Formaldehyde results in increased behavioral response to formalin induced pain], in Lip (PMID 30496739)
- Oleanolic Acid inhibits the reaction [Formaldehyde results in increased behavioral response to formalin induced pain], in Lip (PMID 30496739)
- [Toluene co-treated with Xylenes co-treated with ethylbenzene co-treated with Benzene co-treated with Styrene co-treated with Formaldehyde] results in increased positive regulation of DNA methylation, in Embryo, Nonmammalian (PMID 38070821)
